A human gene variant entry

Variations
mutations; OmimVar: 174763

Networks
Base excision repair (nt06504)

Diseases
Mitochondrial DNA depletion syndrome (H00469)
Progressive external ophthalmoplegia (H01118)
Mitochondrial neurogastrointestinal encephalomyopathy (H01390)

Name of this variant: POLG mutation
KEGG variant 5428v1, Homo sapiens
Type: Loss of function
Gene: POLG  DNA polymerase gamma, catalytic subunit

References
Lamantea E et al. Mutations of mitochondrial DNA polymerase gammaA are a frequent cause of autosomal dominant or recessive progressive external ophthalmoplegia. Ann Neurol 52:211-9 (2002) PMID:12210792
Chan SS and Copeland WC. DNA polymerase gamma and mitochondrial disease: understanding the consequence of POLG mutations. Biochim Biophys Acta 1787:312-9 (2009) PMID:19010300
